Reaction class: C1x-C1y:*-O1a:C1y+C5x-C1y+C1y; C5x-C1y:*-*:C1x+C5x+O5x-C1y+C5x+O1a
KEGG reaction class RC00782 (atom-type changes at the reaction centre, the different atoms and the matched atoms)

[Substrate-product pairs]
  2,4,6/3,5-Pentahydroxycyclohexanone / 3D-3,5/4-Trihydroxycyclohexane-1,2-dione
  dTDP-3,4-dioxo-2,6-dideoxy-D-glucose / dTDP-4-oxo-6-deoxy-D-glucose

[Reactions]
  2,4,6/3,5-Pentahydroxycyclohexanone <=> 3D-3,5/4-Trihydroxycyclohexane-1,2-dione + H2O (R02782)
  dTDP-4-oxo-6-deoxy-D-glucose <=> dTDP-3,4-dioxo-2,6-dideoxy-D-glucose + H2O (R05518)

[Pathways]
  Polyketide sugar unit biosynthesis (rn00523)
  Inositol phosphate metabolism (rn00562)
  Biosynthesis of vancomycin group antibiotics (rn01055)
  Metabolic pathways (rn01100)
  Biosynthesis of secondary metabolites (rn01110)
  Microbial metabolism in diverse environments (rn01120)
  Biosynthesis of nucleotide sugars (rn01250)

[Orthologs]
  inosose dehydratase [EC:4.2.1.44] (K03335)
  dTDP-4-dehydro-6-deoxy-alpha-D-glucopyranose 2,3-dehydratase [EC:4.2.1.159] (K16435)
